Type: protein family
Organism: Homo sapiens

Curated causal relations that act on it:
IRF3 (Interferon regulatory factor 3) increases the expression of [this protein family] by transcriptional regulation (indirect).
  Evidence (PMID 20610653; Mus musculus): Type 1 IFNs are induced in a cell type-specific manner through Toll-like receptor and RIG-I-like receptor pathways, both of which activate interferon regulatory factors (IRFs) and nuclear factor _B (NF-_B) transcription factors.

IRF7 (Interferon regulatory factor 7) increases the expression of [this protein family] by transcriptional regulation (indirect).
  Evidence (PMID 16612387; Homo sapiens): Ikkalfa can also phosphorylate and activate interferon regulatory factor-7 (irf7), which is required for interferon-alfa (ifnalfa) production.

NfKb-p65/p50 (complex: NFKB1, RELA) increases the expression of [this protein family] by transcriptional regulation (indirect).
  Evidence (PMID 20610653; Mus musculus): Type 1 IFNs are induced in a cell type-specific manner through Toll-like receptor and RIG-I-like receptor pathways, both of which activate interferon regulatory factors (IRFs) and nuclear factor _B (NF-_B) transcription factors.

3b (ORF3b protein, Severe acute respiratory syndrome-related coronavirus) represses the expression of [this protein family] by transcriptional regulation (indirect).
  Evidence (PMID 17108024): The data presented here indicate that N protein inhibits interferon production, while ORF 3b and ORF 6 proteins are able to inhibit both interferon production and interferon signaling.

6 (ORF6 protein, Severe acute respiratory syndrome-related coronavirus) represses the expression of [this protein family] by transcriptional regulation (indirect).
  Evidence (PMID 17108024): The data presented here indicate that N protein inhibits interferon production, while ORF 3b and ORF 6 proteins are able to inhibit both interferon production and interferon signaling.

N (Nucleoprotein, Severe acute respiratory syndrome-related coronavirus) represses the expression of [this protein family] by transcriptional regulation (indirect).
  Evidence (PMID 17108024): The data presented here indicate that N protein inhibits interferon production, while ORF 3b and ORF 6 proteins are able to inhibit both interferon production and interferon signaling.

Regulated entity: Interferon-type-I
Identifier: SIGNOR-PF50
Members: IFNA1, IFNA2, IFNA10, IFNA7, IFNA21, IFNA5, IFNA14, IFNA17, IFNB1, IFNW1, IFNA6, IFNA4, IFNA16, IFNA8, IFNK